MNXR162994: Taurohyocholic acid transport via bicarbonate countertransport

Reaction: taurohyocholate [side 1] + hydrogencarbonate [side 2] = taurohyocholate [side 2] + hydrogencarbonate [side 1]
Mass and charge balanced. Transport between compartments.

The same reaction in each source database:
- BiGG THYOCHOLt (Taurohyocholic acid transport via bicarbonate countertransport): Bicarbonate [extracellular] + Taurohyocholic acid; N-(3alpha,6alpha,7alpha-Trihydroxy-5beta-cholan-24-oyl)taurine [cytosol] = Bicarbonate [cytosol] + Taurohyocholic acid; N-(3alpha,6alpha,7alpha-Trihydroxy-5beta-cholan-24-oyl)taurine [extracellular]
- VMH THYOCHOLt: Bicarbonate [cytosol] + Taurohyocholic acid; N-(3alpha,6alpha,7alpha-Trihydroxy-5beta-cholan-24-oyl)taurine [extracellular] => Bicarbonate [extracellular] + Taurohyocholic acid; N-(3alpha,6alpha,7alpha-Trihydroxy-5beta-cholan-24-oyl)taurine [cytosol]
